RHEA:54480: 1-octadecanoyl-2-tetradecanoyl-sn-glycero-3-phosphocholine + H2O = 1-octadecanoyl-sn-glycero-3-phosphocholine + tetradecanoate + H(+)

Left side:
- 1-octadecanoyl-2-tetradecanoyl-sn-glycero-3-phosphocholine [1-stearoyl-2-myristoyl-sn-glycero-3-phosphocholine]: CHEBI:86089; formula C40H80NO8P, charge 0; SMILES CCCCCCCCCCCCCCCCCC(=O)OC[C@H](COP(=O)([O-])OCC[N+](C)(C)C)OC(=O)CCCCCCCCCCCCC
- H2O [water]: CHEBI:15377; formula H2O, charge 0; SMILES O
Right side:
- 1-octadecanoyl-sn-glycero-3-phosphocholine [1-stearoyl-sn-glycero-3-phosphocholine]: CHEBI:73858; formula C26H54NO7P, charge 0; SMILES CCCCCCCCCCCCCCCCCC(=O)OC[C@@H](O)COP(=O)([O-])OCC[N+](C)(C)C
- tetradecanoate: CHEBI:30807; formula C14H27O2, charge -1; SMILES CCCCCCCCCCCCCC(=O)[O-]
- H(+) [hydron]: CHEBI:15378; formula H, charge 1; SMILES [H+]
Reaction SMILES (left to right): CCCCCCCCCCCCCCCCCC(=O)OC[C@H](COP(=O)([O-])OCC[N+](C)(C)C)OC(=O)CCCCCCCCCCCCC.[H]O[H]>>CCCCCCCCCCCCCCCCCC(=O)OC[C@@H](O)COP(=O)([O-])OCC[N+](C)(C)C.CCCCCCCCCCCCCC(=O)[O-].[H+]
Status: approved, chemically balanced.

Literature: PMID:21926997
